Equation: 4-methylene-L-glutamine + H2O = 4-methylene-L-glutamate + NH4(+)
Left side:
- 4-methylene-L-glutamine [4-methylene-L-glutamine zwitterion]: CHEBI:57879; formula C6H10N2O3, charge 0; SMILES C=C(C[C@H]([NH3+])C(=O)[O-])C(N)=O
- H2O [water]: CHEBI:15377; formula H2O, charge 0; SMILES O
Right side:
- 4-methylene-L-glutamate [4-methylene-L-glutamate(1−)]: CHEBI:58733; formula C6H8NO4, charge -1; SMILES C=C(C[C@H]([NH3+])C(=O)[O-])C(=O)[O-]
- NH4(+) [ammonium]: CHEBI:28938; formula H4N, charge 1; SMILES [NH4+]
Reaction SMILES (left to right): C=C(C[C@H]([NH3+])C(=O)[O-])C(N)=O.[H]O[H]>>C=C(C[C@H]([NH3+])C(=O)[O-])C(=O)[O-].[H][N+]([H])([H])[H]
Status: approved, chemically balanced.

Enzyme classification: EC 3.5.1.67, 4-methyleneglutaminase
Gene Ontology function: GO:0047582 4-methyleneglutaminase activity
Cross-references: MetaCyc 4-METHYLENEGLUTAMINASE-RXN; KEGG R02712
Comment: Published in: Ibrahim, S.A., Lea, P.J. and Fowden, L. Preparation and properties of 4-methyleneglutaminase from the leaves of peanut (Arachis hypogaea). Phytochemistry 23 (1984) 1545–1549.
Rhea entry RHEA:14741.
